pyruvate:(E)-oct-2-enal acetaldehydetransferase (decarboxylating)
KEGG reaction R11141

Equation:
Pyruvate + trans-2-Octenal <=> (S)-3-Acetyloctanal + CO2

Compounds:
  CO2 (C00011, CO2)
  Pyruvate (C00022, C3H4O3)
  trans-2-Octenal (C21138, C8H14O)
  (S)-3-Acetyloctanal (C21139, C10H18O2)

Substrate-product pairs:
  trans-2-Octenal / (S)-3-Acetyloctanal (RC03367)

Pathways:
  Prodigiosin biosynthesis (map00333)
  Metabolic pathways (map01100)
  Biosynthesis of secondary metabolites (map01110)

Modules:
  Prodigiosin biosynthesis, L-proline => prodigiosin (M00837)

Enzymes:
  3-acetyloctanal synthase (EC 2.2.1.12)

Orthologs:
  3-acetyloctanal synthase (pigD, K21428)

Cross-references:
  RHEA: 42835
